Organism: Stenotrophomonas maltophilia (strain R551-3)

Member: Glucans biosynthesis protein D, gene opgD (Smal_0046), UniProt B4SRN1
  Location: Periplasm
  Function: Probably involved in the control of the structural glucose backbone of osmoregulated periplasmic glucans (OPGs).
  Evidence for the pathway: by sequence model

Pathway: osmoregulated periplasmic glucan (OPG) biosynthesis (glycan metabolism) in Stenotrophomonas maltophilia (strain R551-3).
